Reaction: 1,5-anhydro-D-fructose + 4-chlorophenol = p-Chlorophenyl-alpha-D-Glucopyranoside
Not balanced or not checked.

The same reaction in each source database:
- SABIO-RK: p-Chlorophenyl-alpha-D-Glucopyranoside = 1,5-Anhydro-D-fructose + 4-Chlorophenol

Names: exo-(1->4)-alpha-D-glucan lyase
EC numbers: 4.2.2.13 (exo-(1->4)-alpha-D-glucan lyase)
Source identifiers: SABIO-RK 8005
MetaNetX MNXR133617
